EC 4.1.99.5: aldehyde oxygenase (deformylating)

Reaction catalysed:
- a long-chain fatty aldehyde + 2 NADPH + O2 + H(+) = a long-chain alkane + formate + 2 NADP(+) + H2O
Other names: aldehyde decarbonylase
Comments:
- Involved in the biosynthesis of alkanes.
- The enzyme from the cyanobacterium Nostoc punctiforme PCC 73102 is only active in vitro in the presence of ferredoxin, ferredoxin reductase and NADPH, and produces mostly C15 to C17 alkanes.
- The enzyme from pea (Pisum sativum) produces alkanes of chain length C18 to C32 and is inhibited by metal-chelating agents.
- The substrate for this enzyme is formed by EC 1.2.1.80.
Class: Lyases (EC 4.-.-.-) > Carbon-carbon lyases (EC 4.1.-.-) > Other carbon-carbon lyases (EC 4.1.99.-)
Rhea reactions: a long-chain fatty aldehyde + 2 NADPH + O2 + H(+) = a long-chain alkane + formate + 2 NADP(+) + H2O (RHEA:21440); octadecanal + 2 NADPH + O2 + H(+) = heptadecane + formate + 2 NADP(+) + H2O (RHEA:30415)

Swiss-Prot proteins (25 in 7 organisms):
- Arabidopsis thaliana (Mouse-ear cress): CER1 (F4HVY0), CER3 (Q8H1Z0)
- Nostoc punctiforme (strain ATCC 29133 / PCC 73102): Npun_R1711 (B2J1M1)
- Oryza sativa subsp. indica (Rice): GL1-1 (A2Z1F5), GL1-2 (B8AIW3), GL1-4 (B8AFI3), GL1-5 (B8BHF1), GL1-6 (A2XAY1), GL18 (B8B6I2), GL1-9 (B8B4W4), GL1-11 (B8BIM2)
- Oryza sativa subsp. japonica (Rice): GL1-1 (Q69PA8), GL1-2 (Q6ETL8), GL1-3 (Q67WQ7), GL1-4 (Q6K9F6), GL1-5 (Q7XDI3), GL1-6 (Q6K3D8), GL1-7 (Q7XPZ4), GL1-8 (Q69L93), GL1-9 (Q0D4G3), GL1-10 (Q9AV39), GL1-11 (Q2QZ14)
- Prochlorococcus marinus (strain MIT 9313): PMT_1231 (Q7V6D4)
- Synechococcus elongatus (strain ATCC 33912 / PCC 7942 / FACHB-805) (Anacystis nidulans R2): Synpcc7942_1593 (Q54764)
- Synechocystis sp. (strain ATCC 27184 / PCC 6803 / Kazusa): sll0208 (Q55688)
